DFA IV (cpd26852) in ModelSEED biochemistry

formula C12H20O10, charge 0, mass 324.0; SMILES OC[C@@]12OC[C@H]3O[C@@](CO)(OC[C@@H](O1)[C@@H](O)[C@@H]2O)[C@@H](O)[C@@H]3O; InChIKey WMUHBTATSZQNJG-TWOHWVPZSA-N

Synonyms: alliuminoside; beta-D-fructofuranose-beta-D-fructofuranose 2',6:2,6'-dianhydride; di-beta-D-fructofuranose 2,6':2',6-dianhydride; di-beta-D-fructofuranose 2,6':6,2'-dianhydride; difructose anhydride IV

MetaCyc DFA-IV

Formed in:
- (nothing) => DFA IV (rxn18944, EC 4.2.2.16)
Consumed in:
- H2O + DFA IV <=> Inulobiose (rxn58482)